Organism: Homo sapiens
Source: UniProt family, family

Members (3):
MRPL30, RPL7, RPL7L1

Category: Universal ribosomal protein uL30